Automatic matches of the figure's words to Homo sapiens gene names (unchecked): IL33, MYD88, IRAK1, IRAK4, TRAF6
Automatic matches of the figure's words to Mus musculus gene names (unchecked): Myd88, Irak1, Irak4, Traf6

Caption: Representation of IL-33 pathway in T-helper cells. IL-33 interacts with ST2L and the receptor accessory protein IL-RAcP in the membrane. Both possess a domain TIR that allows interacting with MyD88, IRAK1/4, TRAF6, and TAK1 in the cytosol. These intracellular signaling molecules determine IκK inactivation by phosphorylation and degradation in proteasome complex. The consequent NFκB activation results in the production of Th2 cytokines.
Paper: Interleukin-33 and Inflammatory Bowel Diseases: Lessons from Human Studies. Tiago Nunes, et al. Mediators Inflamm. 2014;2014:423957. PMC3950548, F2
Pathway figure: Representation of IL-33 pathway in T-helper cells
